Candidate Homo sapiens genes, from OCR of the figure and alias matching: SMAD2, SMAD3

Caption: A potential model wherein tsRNA-16902 controls hMSC adipogenesis by targeting of RARγ via the Smad2/3 signaling pathway
Paper: A novel tsRNA-16902 regulating the adipogenic differentiation of human bone marrow mesenchymal stem cells. Tao Wang, et al. Stem Cell Res Ther. 2020;11:365. PMC7444066, F10
Pathway figure: Potential model wherein tsRNA-16902 controls hMSC adipogenesis by targeting of RARG via the Smad2/3 signaling pathway
